Type: complex
Organism: Homo sapiens

Curated causal relations that act on it:
1. SEPTIN2 (Septin-2) is a component of [this complex].
  Evidence (PMID 16914550; Homo sapiens): We have characterized the conformation of a complex of filamentous human septins, sept2, sept6, and sept7. / we now show that sept6 and sept7 interact through a parallel coiled-coil, and that sept2 interacts with sept6 through their c-terminal domains.
2. SEPTIN6 (Septin-6) is a component of [this complex].
  Evidence (PMID 16914550; Homo sapiens): We have characterized the conformation of a complex of filamentous human septins, sept2, sept6, and sept7. / we now show that sept6 and sept7 interact through a parallel coiled-coil, and that sept2 interacts with sept6 through their c-terminal domains.

Regulated entity: SEPT6/SEPT2
Identifier: SIGNOR-C71
Members: SEPTIN6, SEPTIN2